Complex: Vacuolar SNARE complex SSO1-SEC9-NYV1
Organism: Saccharomyces cerevisiae S288C
Complex Portal accession: CPX-5521
Also called: Soluble N-ethylmaleimide-sensitive factor (NSF) attachment receptor complex
Assembly: Heterotrimer

SNARE complex required for the fusion of vacuoles with the plasma membrane and is active primarily in vegetative cells. Mediates membrane fusion through the spontaneous assembly of four complementary SNARE (soluble N-ethylmaleimide-sensitive factor attachment protein receptors) motifs. SNAREs bind to each other in-trans, that is, with SNAREs anchored in each apposed tethered membrane. The assembly process leads to a tight connection between the linked membranes and initiates membrane fusion.

Properties: When interacting sets of SNAREs are combined, the SNARE motifs spontaneously associate to form elongated coiled coils of four intertwined, parallel alpha-helices (a SNAREpin), with each helix being provided by a different SNARE motif. The centre of the bundle contains 16 stacked layers of interacting side chains. These layers are largely hydrophobic, except for a central 0 layer that contains three highly conserved glutamine (Q) residues and one highly conserved arginine (R) residue. SNARE motifs are classified into Qa-, Qb-, Qc- and R-SNAREs and the hetero-oligomeric SNARE complexes that drive membrane fusion require that each parallel four-helix bundles is invariant and contains one each of the Qa-, Qb-, Qc- and R-SNAREs. SEC9 provides both Qb and Qc SNAREpin from its N- and C-terminal SNARE domain respectively. SSO1 contains an autoinhibitory domain that can prevent premature binary SSO1-SEC9 complex assembly.

Gene Ontology: plasma membrane (GO:0005886); fungal-type vacuole membrane (GO:0000329); intracellular protein transport (GO:0006886); vesicle fusion (GO:0006906); SNARE complex (GO:0031201); vesicle fusion to plasma membrane (GO:0099500)

Components:
SSO1 (Protein SSO1, UniProt P32867), 1 copy
SEC9 (Protein transport protein SEC9, UniProt P40357), 1 copy
NYV1 (Vacuolar v-SNARE NYV1, UniProt Q12255), 1 copy

Evidence: biological system reconstruction evidence based on paralogy evidence used in manual assertion (ECO:0005546)
References: PMID 11001046, PMID 16855025, PMID 20521906, PMID 24119662, PMID 19502581, PMID 16912714